# Amplified FGFR to PI3K signaling pathway
KEGG network element N00038, Homo sapiens
Type: Variant

Definition
FGFR* -> PI3K -> PIP3 -> AKT -> MTOR

Steps
1. FGFR* (FGFR1*, FGFR2*) activates PI3K (PIK3CA, PIK3CB, PIK3CD).
2. PI3K leads to PIP3 (Phosphatidylinositol-3, 4, 5-trisphosphate).
3. PIP3 activates AKT (AKT1, AKT2, AKT3).
4. AKT activates MTOR.

Variants
2260v1 (FGFR*)  FGFR1 amplification
2263v1 (FGFR*)  FGFR2 amplification

Metabolites
Phosphatidylinositol-3,4,5-trisphosphate (C05981)

Genes
FGFR1; fibroblast growth factor receptor 1 (GeneID 2260)
FGFR2; fibroblast growth factor receptor 2 (GeneID 2263)
PIK3CA; phosphatidylinositol-4,5-bisphosphate 3-kinase catalytic subunit alpha (GeneID 5290)
PIK3CB; phosphatidylinositol-4,5-bisphosphate 3-kinase catalytic subunit beta (GeneID 5291)
PIK3CD; phosphatidylinositol-4,5-bisphosphate 3-kinase catalytic subunit delta (GeneID 5293)
AKT1; AKT serine/threonine kinase 1 (GeneID 207)
AKT2; AKT serine/threonine kinase 2 (GeneID 208)
AKT3; AKT serine/threonine kinase 3 (GeneID 10000)
MTOR; mechanistic target of rapamycin (GeneID 2475)

Network maps
Gastric cancer (nt06261)
Breast cancer (nt06270)
PI3K signaling (cancer) (nt06214)

Pathways
Breast cancer (hsa05224)
Gastric cancer (hsa05226)

Diseases
Breast cancer (H00031)
Gastric cancer (H00018)

References
Zhang MH et al. Estrogen receptor-positive breast cancer molecular signatures and therapeutic potentials (Review). Biomed Rep 2:41-52 (2014) doi:10.3892/br.2013.187
Turner N et al. FGFR1 amplification drives endocrine therapy resistance and is a therapeutic target in breast cancer. Cancer Res 70:2085-94 (2010) doi:10.1158/0008-5472.CAN-09-3746
Katoh M and Nakagama H. FGF receptors: cancer biology and therapeutics. Med Res Rev 34:280-300 (2014) doi:10.1002/med.21288
Katoh M. FGFR2 abnormalities underlie a spectrum of bone, skin, and cancer pathologies. J Invest Dermatol 129:1861-7 (2009) doi:10.1038/jid.2009.97
Katoh M. Genetic alterations of FGF receptors: an emerging field in clinical cancer diagnostics and therapeutics. Expert Rev Anticancer Ther 10:1375-9 (2010) doi:10.1586/era.10.128
